Caption: A model for the regulation of the ComDE pathway in S. mutans is shown. The two-component system ComDE consists of a membrane-bound histidine kinase ComD, a cytoplasmic response regulator ComE, and a competence-stimulating peptide CSP. The ComD interacts with the mature form of signal peptide CSP18 and activates and catalyzes ATP for its autophosphorylation. The phosphorylated ComD interacts with cognate response regulators ComE, leading to its phosphorylation (P). The phosphorylated ComE binds to the cognate promoters and regulates gene expression. Due to physiological changes or self-assembly, if ComE concentration becomes high in the cell, ComE can then interact with the cognate promoters even without its phosphorylation. Similarly, phosphorylation is not required for S. mutans ComE homologs BlpR-SPN and BlpR-SGA, which could accomplish the function of ComE in the absence of ComD. These active BlpRs are shown as ComEA. The other ComE homologs, such as BlpR-SOB and ComE variant H201A, are unable to activate transcription in the absence or presence of ComD and are shown as ComEI. These heterologous ComEI are able to interact with innate ComE in the cell, form heterodimers, and only activate the promoter weakly. The TCS regulates several gene products required for cellular responses. Small peptide CSP is one of the products of these cellular responses, which triggers this process. These peptides are cleaved into a 21 amino acid peptide (CSP21) and exported to the extracellular environment through a transporter system. The peptide CSP21 is further cleaved by the protease SepM to generate a mature form named CSP18. The CSP18 acts as a signal for histidine kinase ComD
Paper: A novel insight into ComE-mediated activation of gene expression in Streptococcus mutans. Hemendra Pal Singh Dhaked, et al. Microbiol Spectr. 2025 Aug;13(8). PMC12323615, F6
Pathway figure: Model for the regulation of the ComDE pathway in S
